Cyclic nucleotide-gated cation channel alpha-4 (gene CNGA4, UniProt Q8IV77, HMDBP07616, locus 11p15.4); also called CNG channel alpha-4, CNG-4, CNG4, Cyclic nucleotide-gated channel alpha-4

Organism: Homo sapiens
Location: Membrane; Multi-pass membrane protein (Potential)
General function: Involved in ion channel activity
Specific function: Second messenger, cAMP, causes the opening of cation- selective cyclic nucleotide-gated (CNG) channels and depolarization of the neuron (olfactory sensory neurons, OSNs). CNGA4 is the modulatory subunit of this channel which is known to play a central role in the transduction of odorant signals and subsequent adaptation. By accelerating the calcium-mediated negative feedback in olfactory signaling it allows rapid adaptation to odor stimulation and extends its range of odor detection
Domains: cNMP_binding (PF00027), Ion_trans (PF00520)

Associated metabolites
Calcium; Cyclic AMP; PIP3(18:1(9Z)/18:1(9Z)); PIP3(18:0/18:1(11Z)); PIP3(18:1(11Z)/18:1(11Z)); PIP3(18:2(9Z,12Z)/20:1(11Z)); PIP3(16:0/18:1(11Z)); PIP3(18:1(11Z)/18:1(9Z)); PIP3(18:0/16:1(9Z)); PIP3(16:0/16:0); PIP3(16:0/16:1(9Z)); PIP3(18:1(9Z)/20:3(5Z,8Z,11Z)); PIP3(18:1(11Z)/20:3(8Z,11Z,14Z)); PIP3(18:1(9Z)/20:3(8Z,11Z,14Z)); PIP3(18:1(11Z)/20:3(5Z,8Z,11Z)); PIP3(18:0/18:1(9Z)); PIP3(18:1(9Z)/18:1(11Z)); PIP3(16:0/18:1(9Z))

Gene Ontology
Component: cell part; membrane
Function: transporter activity; transmembrane transporter activity; substrate-specific transmembrane transporter activity; ion transmembrane transporter activity; ion channel activity
Process: establishment of localization; transport; ion transport; transmembrane transport

References
PMID 14702039, PMID 15489334, PMID 16554811, PMID 15195096, PMID 17032767